Olfr1205 (MGI:MGI:3031039)
GO-CAM causal activity model. Organism: Mus musculus.

Annotated activities:
- Or4c11c acts causally upstream of or within G protein-coupled receptor signaling pathway [sequence alignment: PMID 14611657]
- Or4c11c acts causally upstream of or within sensory perception of smell [sequence alignment: PMID 14611657]
- Or4c11c has olfactory receptor activity [sequence alignment: PMID 14611657]
Other statements:
- Or4c11c (located in membrane) [sequence alignment: PMID 14611657]